HPV E7-mediated NCAPH ectopic expression regulates the carcinogenesis of cervical carcinoma via PI3K/AKT/SGK pathway
HPV E7-mediated NCAPH ectopic expression regulates the carcinogenesis of cervical carcinoma via PI3K/AKT/SGK pathway. Meng Wang, et al. Cell Death Dis. 2020 Dec;11(12):1049. PMC7732835, F8

HPV E7 upregulates the transcription factor E2F1 by degrading pRb, and E2F1 binds with the promoter of NCAPH to activate its transcription. Reversely, NCAPH enhances the expression of E7 by promoting the transformation of AP-1 components from Fra-1/c-Jun to c-Fos/c-Jun. Overexpressed NCAPH promotes the development and progression of cervical cancer by the enhancement of proliferation, invasion and migration.

Possible Homo sapiens genes, matched automatically to the figure's text: FOS, FOSB, JUN, JUNB, JUND, RB1, FOSL1, E2F1, UBE2L3, NCAPH, ITK, SLC22A3
